MMP14: pathway-derived functional interactions
Reactome functional interaction network. Organism: Homo sapiens.

- MMP14 acts on [catalysis, same complex, shared input] MMP2.
- MMP14 acts on [catalysis] ACTA1, ACTA2, ACTB, ACTBL2, ACTC1, ACTG1, ACTG2, ACTR2, CD44, CDH1, CDH3, CTNNA1, CTNNA2, CTNNB1, DCN, HSPG2, JUP, LAMA3, LAMA5, LAMB1, LAMB3, LAMC1, LAMC2, LRP1, LRP1B, LRP2, LRP3, LRP4, LRP5, LRP6, MMP13, NID1, TGFBR3.
- MMP14 acts on and is inhibited (-) by [activation, catalysis, inhibition, same complex, shared input] TIMP2.
- MMP14 acts on and is inhibited (-) by [activation, inhibition] RECK.
- MMP14 is acted on by [catalysis] FURIN.
- MMP14 is acted on by [expression control] EGR1, RELA, SP1.
- MMP14 is inhibited by (-) [inhibition] SPOCK3, TIMP1.